Caption: The nodes represent genes/molecules/complexes in a pathway, and the lines and arrows between nodes indicate known relationships from the Ingenuity Knowledge Base. Nodes with purple outline indicate molecules that were measured as differentially expressed in our dataset, with the intensity of coloured infill indicating the level of up (red) or down (green) regulation of Holstein relative to Sahiwal. The blue- and orange-coloured molecules and lines are predicted activation states generated by the Molecular Activity Predictor function in Ingenuity Pathway Analysis (IPA). Blue colour indicates a predicted inhibition, and orange a predicted activation state in Holstein relative to Sahiwal. Yellow lines indicate relationships where our findings are inconsistent with the state of the downstream molecule. Broad lines with explanatory text beside the pathway indicate the cellular location of molecules in the pathway. The molecules in the pathway are given shapes that indicate their functional class (Nested Circle/Square = Group/Complex, Horizontal ellipse = Transcriptional Regulator, Vertical Ellipse = transmembrane receptor, Vertical Rhombus = enzyme, Square = Cytokine/Growth Factor, Triangle = Kinase, Vertical Ellipse = Transmembrane Receptor, Circle = other). The edges between molecules are also differentiated to indicate the type of relationship between them. Solid lines are direct relationships and dashed lines are indirect.
Paper: Susceptibility to disease (tropical theileriosis) is associated with differential expression of host genes that possess motifs recognised by a pathogen DNA binding protein. Stephen D. Larcombe, et al. PLoS One. 2022;17(1):e0262051. PMC8782480, F3
Pathway figure: IPA canonical pathway, “Activation of IRF by Cytosolic Pattern Recognition Receptors”
